Cartoon of major proteins in the mechanistic target of rapamycin (mTOR) growth pathway
CrossTORC and WNTegration in Disease: Focus on Lymphangioleiomyomatosis. Jilly Frances Evans, et al. Int J Mol Sci. 2021 Mar;22(5):2233. PMC7956553, F1

Cartoon of major proteins in the mechanistic target of rapamycin (mTOR) growth pathway. Extracellular high-energy conditions decrease the suppressor activity of the tuberous sclerosis complex (TSC)1/TSC2 and amino acids activate RAG GTPases and Ras homolog enriched in the brain (Rheb) GTP-binding protein, stimulating mTORC1 kinase. mTORC1 phosphorylation activates S6 kinase (S6K) and S6 ribosome synthesis. Phosphorylation of eukaryotic initiation factor 4E (eIF4E)-binding protein (4E-BP) releases the rate-limiting initiation factor eIF4E, resulting in enhancement of the translation of complex capped mRNAs. Overall, increased mRNA translation, increased lipid and nucleotide synthesis, and inhibition of autophagy result in cellular growth and proliferation.

Candidate Homo sapiens genes, from OCR of the figure and alias matching: TSC2, TSC1, RHEB, EIF4E
Candidate Mus musculus genes, from OCR of the figure and alias matching: Tsc2, Tsc1, Rheb, Eif4e
